Pathway figure: Both images were created using IPA
Paper: Diverse Effects of ANXA7 and p53 on LNCaP Prostate Cancer Cells Are Associated with Regulation of SGK1 Transcription and Phosphorylation of the SGK1 Target FOXO3A. Meera Srivastava, et al. Biomed Res Int. 2014;2014:193635. PMC4016907, F5
Text mining of the figure suggests these Homo sapiens genes: AKT3, GSK3A, RPS6KB1, ANXA7, LGALS3, GSK3B, AR, IKBKB, AURKB, CHUK, TP53, CHEK2, PRKDC, PRKCA, NEK2, MAPKAPK2, PRKCB, CAMK4, PRKAR2A, PTEN, PDK4, SGK1, RHEB, MDM2

Caption: Both images were created using IPA. The left image shows ANXA7, p53, and PTEN connections to the network that involves FOXO3A and putative FOXO3A-phosphorylating kinases; the phosphorylation involving relationships are highlighted (yellow edges). The right image shows a schematic pathway that was created using PI3K/Akt canonical pathway as a template and was enriched by putative ANXA7 and SGK1 connections; FOXO3A and the FOXO3A-phosphorylating SGK1 and Akt are highlighted in yellow.
